MNXR188153: GMP exchange

Reaction: GMP (MNXM1101285) [side 1] = GMP (MNXM1101285) [side 2]
Mass and charge balanced. Transport between compartments.
Compounds:
- GMP (MNXM1101285; chebi:58115), C10H12N5O8P, charge -2, SMILES NC1=NC2=C(N=CN2[C@@H]2O[C@H](COP(=O)([O-])[O-])[C@@H](O)[C@H]2O)C(=O)N1

The same reaction in each source database:
- BiGG EX_gmp_e (GMP exchange): GMP C10H12N5O8P [model boundary] = GMP C10H12N5O8P [extracellular]
- BiGG GMPter (Gmp transport): GMP C10H12N5O8P [endoplasmic reticulum] = GMP C10H12N5O8P [cytosol]
- BiGG GMPtex (GMP transport via diffusion (extracellular to periplasm)): GMP C10H12N5O8P [periplasm] = GMP C10H12N5O8P [extracellular]
- BiGG GMPtg (GMP transport (Golgi)): GMP C10H12N5O8P [Golgi] = GMP C10H12N5O8P [cytosol]
- BiGG GMPtm (GMP transport, mitochondria): H+ [mitochondrion] + GMP C10H12N5O8P [mitochondrion] = GMP C10H12N5O8P [cytosol]
- BiGG GMPtn (GMP nuclear transport): GMP C10H12N5O8P [nucleus] = GMP C10H12N5O8P [cytosol]
- BiGG GMPtn_1 (GMP transport, nucleus): H+ [nucleus] + GMP C10H12N5O8P [nucleus] = GMP C10H12N5O8P [cytosol]
- BiGG HMR_7727 (HMR 7727): GMP C10H12N5O8P [lysosome] = GMP C10H12N5O8P [cytosol]
- MetaCyc TRANS-RXN0-565 (export of GMP): GMP [inside] => GMP [outside]
- Rhea 76211: GMP(in) = GMP(out)
- ModelSEED rxn08664 (GMP transport via diffusion (extracellular to periplasm); GMP transport; GMP transport via diffusion; GMPtex; export of GMP): GMP [inside] = GMP [outside]
- ModelSEED rxn29336 (TRANS-RXNAVI-26378.ce.brachyexp.GMP_GMP; GMP transport; GMP transport via diffusion; export of GMP): GMP [outside] = GMP [inside]
- ModelSEED rxn34503 (GMP transport, mitochondria; GMP transport; GMP transport via diffusion; R_GMPtm; export of GMP): GMP [inside] = GMP [outside]
- ModelSEED rxn34542 (GMP transport, nucleus; GMP transport; GMP transport via diffusion; R_GMPtn; export of GMP): GMP [inside] = GMP [outside]
- VMH GMPtg: GMP [cytosol] => GMP [Golgi]
- VMH GMPtn: GMP [cytosol] => GMP [nucleus]
- VMH HMR_7727: GMP [cytosol] => GMP [lysosome]
